IL-6 signalling pathway and candidate genes
Reduction of interleukin-6 expression in human synoviocytes and rheumatoid arthritis rat joints by linear polarized near infrared light (Superlizer) irradiation. Hidefumi Araki, et al. Laser Ther. 2011;20(4):293-300. PMC3799042, Fig. 2A:

Text mining of the figure suggests these Homo sapiens genes: MAPK3, HRAS, IL6, IL6ST, KRAS, NRAS, CEBPB, NFKB1, MAPK1, IL6R
